SAMSN1 (SAM domain, SH3 domain and nuclear localization signals 1)
Homo sapiens, PhosphoSitePlus regulatory sites

Protein type: Adaptor/scaffold
UniProt: Q9NSI8

Modified sites with a known effect (1):
- S23 phosphorylation: QKPKRSSsFGNFDRF | domain SLY | function: molecular association, regulation; intracellular localization | protein binding: 14-3-3 beta (induced); 14-3-3 gamma (induced) | PMID 20478393
